Reaction catalysed:
- alpha-Kdo-(2->4)-alpha-Kdo-(2->6)-lipid IVA (E. coli) + CMP-3-deoxy-beta-D-manno-octulosonate = alpha-Kdo-(2->8)-alpha-Kdo-(2->4)-alpha-Kdo-(2->6)-lipid IVA (E. coli) + CMP + H(+)
Rhea reactions: alpha-Kdo-(2->4)-alpha-Kdo-(2->6)-lipid IVA (E. coli) + CMP-3-deoxy-beta-D-manno-octulosonate = alpha-Kdo-(2->8)-alpha-Kdo-(2->4)-alpha-Kdo-(2->6)-lipid IVA (E. coli) + CMP + H(+) (RHEA:28154); an alpha-Kdo-(2->4)-alpha-Kdo-(2->6)-lipid IVA + CMP-3-deoxy-beta-D-manno-octulosonate = an alpha-Kdo-(2->8)-alpha-Kdo-(2->4)-alpha-Kdo-(2->6)-lipid IVA + CMP + H(+) (RHEA:73823)
Pathways recorded on its proteins:
- Bacterial outer membrane biogenesis; LPS core biosynthesis (6)

Swiss-Prot proteins (6 in 6 organisms):
- Chlamydia muridarum (strain MoPn / Nigg): waaA (Q9PKI5)
- Chlamydia pneumoniae (Chlamydophila pneumoniae): waaA (Q46222)
- Chlamydia trachomatis serovar A (strain ATCC VR-571B / DSM 19440 / HAR-13): waaA (Q3KMF4)
- Chlamydia trachomatis serovar D (strain ATCC VR-885 / DSM 19411 / UW-3/Cx): waaA (P0CE14)
- Chlamydia trachomatis serovar L2 (strain ATCC VR-902B / DSM 19102 / 434/Bu): waaA (B0B9V8)
- Chlamydophila psittaci (strain ATCC VR-125 / 6BC) (Chlamydia psittaci): waaA (F0T4D1)

This is EC 2.4.99.14, (Kdo)2-lipid IVA (2-8) 3-deoxy-D-manno-octulosonic acid transferase.
Other names: 3-deoxy-D-manno-oct-2-ulosonic acid transferase; 3-deoxy-manno-octulosonic acid transferase; Kdo transferase
Class: Transferases (EC 2.-.-.-) > Glycosyltransferases (EC 2.4.-.-) > Transferring other glycosyl groups (EC 2.4.99.-)
Comments:
- The enzymes from Chlamydia transfer three or more 3-deoxy-D-manno-octulosonate residues and generate genus-specific epitopes.
